HOXA11-AS (Homo sapiens): relations recorded in Comparative Toxicogenomics Database

HOXA11-AS is affected by 17beta-estradiol [PMID 31614463]; 2,2',4,4'-Tetrabromodiphenyl ether [PMID 19095052]; aflatoxin B1 [PMID 27153756]; cisplatin [PMID 27392435]; thapsigargin [PMID 29453283]; triclosan [PMID 30510588]; tunicamycin [PMID 29453283]; valproic acid [PMID 29154799].